Relations of Homo sapiens LIF in Comparative Toxicogenomics Database, through Pathway Commons
This database curates links between chemicals and genes. Its gene-to-gene pairs are inferred by rule, often only because both genes are linked to the same chemical, so the cited papers may not show a direct effect.

LIF changes the state of MAPK1 [PMID 14975756]; MAPK3 [PMID 14975756]; PTK2; STAT3 [PMID 22142222].
LIF controls expression of PTEN.
LIF has its expression controlled by AGT; EGF [PMID 24758408]; LIF-AS1 [PMID 33656867].
LIF has its state changed by JAK1.
LIF is affected by (-)-demecolcine [PMID 23649840]; (24S)-24-hydroxycholesterol [PMID 17873880]; (S)-naringenin [PMID 16118406, 17716812]; 1,1,1-Trichloro-2-(o-chlorophenyl)-2-(p-chlorophenyl)ethane [PMID 9860891, 15064155, 26812056]; 1,1,1-trichloro-2,2-bis(4-hydroxyphenyl)ethane [PMID 24994688]; 17alpha-ethynylestradiol [PMID 12387416]; 17beta-estradiol [PMID 9860891, 11335189, 11583108, 11875334, 12387416, 12402979 and 48 more]; 17beta-hydroxy-5alpha-androstan-3-one [PMID 15171712]; 2,2',5,5'-tetrachlorobiphenyl [PMID 36804509]; 2,3,7,8-tetrachlorodibenzodioxine [PMID 12377990, 18691609, 19933214, 20106945, 21632981, 26198647 and 4 more]; 2,3-bis(4-hydroxyphenyl)propionitrile [PMID 17935960, 23857583, 25106122, 28717100, 30017638]; 2,4-dibromophenyl 2,4,6-tribromophenyl ether [PMID 19672399]; 2-(2-amino-3-methoxyphenyl)chromen-4-one [PMID 14975756]; 2-palmitoylglycerol [PMID 37199045]; 22-Hydroxycholesterol [PMID 17873880]; 25-hydroxycholesterol [PMID 17873880]; 27-Hydroxycholesterol [PMID 17873880]; 3,3',4,4',5-pentachlorobiphenyl [PMID 28351761, 35618242]; 3,6-diamino-10-methylacridinium chloride [PMID 30818834]; 3-chloropropane-1,2-diol [PMID 35690182]; 3-isobutyl-1-methyl-7H-xanthine [PMID 16997883]; 3-methyl-3H-imidazo[4,5-f]quinolin-2-amine [PMID 26198647]; 3-methylcholanthrene [PMID 20348232]; 4,4'-methylene-bis-(2-chloroaniline) [PMID 26198647]; 4,4'-sulfonyldiphenol [PMID 23714657, 27685785, 30582956, 36737804].
LIF is affected by 4-nitro-1,2-phenylenediamine [PMID 26198647]; 5-aza-2'-deoxycytidine [PMID 17785578]; 8-Br-cAMP [PMID 16997883]; 9,9-bis(4-hydroxyphenyl)fluorene [PMID 28248286]; Arsenic Trioxide [PMID 20458559, 26705709, 33634982]; Bisphenol B [PMID 30582956, 30951782]; Bromophos-ethyl [PMID 15064155]; Butylbenzyl phthalate [PMID 11403899, 28571686]; DDD [PMID 15064155]; DDE [PMID 15064155]; DDT [PMID 9860891, 15064155, 26139245, 26198647, 26812056]; Delta(9)-tetrahydrocannabinol [PMID 29691375]; Di-n-hexyl phthalate [PMID 28571686]; Di-n-octyl phthalate [PMID 28571686]; Dichlofenthion [PMID 15064155]; Dicyclohexyl phthalate [PMID 28571686, 28717100]; EPN [PMID 15064155]; Ethyl acrylate [PMID 26198647]; Glucose [PMID 17178593, 19225232]; Glyphosate [PMID 19539684, 31295307]; Heptachlor epoxide [PMID 15064155]; Icaritin [PMID 22613215]; Lasiocarpine [PMID 32234424, 35690182]; MeIQx [PMID 20816883]; Mitotane [PMID 26139245].
LIF is affected by N(alpha)-methyl-L-tryptophan [PMID 31054353]; N-Nitrosopyrrolidine [PMID 32234424, 35690182]; N-ethyl-N-nitrosourea [PMID 26198647]; Nonylphenol [PMID 14754635, 16756374]; O-Desmethylangolensin; O-methyleugenol [PMID 32234424, 35690182]; PX-866 [PMID 27017931]; Resveratrol [PMID 16118406, 17935960, 18592012]; Rhapontigenin [PMID 17692514, 17935960]; S-(1,2-dichlorovinyl)-L-cysteine [PMID 35811015]; Tetrachlorobisphenol A [PMID 21561829]; Vincristine [PMID 23649840]; Zinc deficiency [PMID 16979875, 18356318]; acrolein [PMID 32699268]; acrylamide [PMID 28959563, 35690182]; afimoxifene [PMID 15103026, 28248286, 28704378]; aflatoxin B1 [PMID 19770486, 20106945, 21641981, 22100608, 23630614, 27153756 and 3 more]; all-trans-phytoene [PMID 17051425]; all-trans-phytofluene [PMID 17051425]; all-trans-retinoic acid [PMID 16249480]; alpha-hexachlorocyclohexane [PMID 15064155]; alpha-pinene [PMID 32699268]; amiodarone [PMID 19774075]; apigenin [PMID 16118406, 16860978, 17132221]; aripiprazole [PMID 31476115].
LIF is affected by aristolochic acid A [PMID 33212167]; azathioprine [PMID 22623647, 26198647]; benzo[a]pyrene [PMID 19770486, 20106945, 21632981, 21871943, 26198647, 26238291 and 5 more]; benzo[a]pyrene diol epoxide I [PMID 20382639, 26238291]; benzoates [PMID 29472718]; benzyl alcohol [PMID 19878710]; beta-carotene [PMID 17051425]; beta-hexachlorocyclohexane [PMID 15064155]; beta-naphthoflavone [PMID 32151702]; bilirubin IXalpha [PMID 20196124]; birabresib [PMID 35486664]; bis(2-ethylhexyl) phthalate [PMID 26198647, 28286118, 28571686, 31163220]; bisphenol A [PMID 11403899, 12402979, 14754635, 14975756, 16756374, 19161236 and 20 more]; bisphenol F [PMID 30582956, 31388671]; bortezomib [PMID 30818834]; butan-1-ol [PMID 29432896]; butylated hydroxyanisole [PMID 16756374]; butyric acid [PMID 15103026]; cadmium atom [PMID 16635015, 22562489]; calyculin a [PMID 22142222]; cannabidiol [PMID 33244087]; carfilzomib [PMID 30818834]; chlorambucil [PMID 26198647]; chloropropylate [PMID 15064155]; cisplatin [PMID 19833167, 21532991, 26198647, 27392435].
LIF is affected by clomiphene [PMID 21851939]; clothianidin [PMID 35690182]; copper(II) sulfate [PMID 19549813]; coumaphos [PMID 26198647]; coumestrol [PMID 16118406]; crocidolite asbestos [PMID 25757056]; cyclosporin A [PMID 20106945, 21632981, 23958496, 25562108, 27989131]; daidzein [PMID 11403899, 16118406, 17266178, 18937077, 19161236, 19495926 and 2 more]; delta-hexachlorocyclohexane [PMID 15064155]; dexamethasone [PMID 16997883, 25047013, 25136773]; diallyl trisulfide [PMID 34995734]; diarylheptanoid [PMID 19654927]; diazinon [PMID 26198647]; dibutyl phthalate [PMID 28571686]; dicofol [PMID 15064155]; diethylstilbestrol [PMID 19161236]; diisobutyl phthalate [PMID 28571686]; dipentyl phthalate [PMID 28571686]; doxorubicin [PMID 28940058, 29803840, 30031762]; emodin [PMID 19161236]; endosulfan [PMID 9860891, 14975756, 15064155, 26139245]; endrin [PMID 26139245]; enzacamene [PMID 12765243]; equol [PMID 16118406, 23857583]; ethanol [PMID 35690182].
LIF is affected by ethion [PMID 15064155]; ethyl methanesulfonate [PMID 23649840]; etoposide [PMID 29397400]; fenarimol [PMID 15064155, 26812056]; fenhexamid [PMID 26812056]; fenpyroximate [PMID 30818834]; fludioxonil [PMID 26812056]; fluorotelomer alcohol [PMID 17603182]; fluoxastrobin [PMID 30818834]; folic acid [PMID 24657277]; formaldehyde [PMID 23649840]; fulvestrant [PMID 15103026, 15171712, 17692514, 17935960, 19654927, 22989670 and 2 more]; genistein [PMID 11403899, 16118406, 17132221, 17266178, 18937077, 18955141 and 6 more]; geraniol [PMID 19878710]; heptachlor [PMID 15064155, 26139245]; herbicide [PMID 19539684]; hexachlorocyclohexane [PMID 15064155, 26139245, 26198647]; hydrogen peroxide [PMID 12414654, 23410634, 32949572]; isoflavones [PMID 16365062]; kaempferol [PMID 16118406, 18937077]; kresoxim-methyl [PMID 30818834]; leflunomide [PMID 28988120]; leptophos [PMID 15064155]; letrozole [PMID 21851939]; limonene [PMID 19878710].
LIF is affected by lipopolysaccharide [PMID 14678569, 35811015]; liquiritigenin [PMID 25106122]; luteolin [PMID 16860978]; luteolin 7-O-beta-D-glucoside [PMID 31381935]; lycopene [PMID 17051425]; malathion [PMID 37047231]; menadione [PMID 12414654, 23410634]; methiocarb [PMID 15064155]; methotrexate [PMID 21678067, 24657277]; methoxyacetic acid [PMID 15103026, 18486176]; methoxychlor [PMID 14975756, 26139245]; methyl methanesulfonate [PMID 23649840]; methylarsonous acid [PMID 23487506]; monobenzyl phthalate [PMID 28571686]; n-propyl gallate [PMID 16756374]; nebivolol [PMID 19330906]; nickel sulfate [PMID 22714537]; ozone [PMID 31476115, 32699268]; pendimethalin [PMID 15064155]; perfluorooctane-1-sulfonic acid [PMID 29601859, 30738844]; perfluorooctanoic acid [PMID 29601859, 35690182]; phorbol 13-acetate 12-myristate [PMID 16979875, 26198647]; picoxystrobin [PMID 30818834]; polybromobiphenyl [PMID 19672399]; potassium chromate [PMID 22714537].
LIF is affected by progesterone [PMID 20660070]; propamocarb [PMID 26812056]; prothiofos [PMID 15064155]; puerarin [PMID 18937077]; pyridaben [PMID 30818834]; quercetin [PMID 16118406, 18955141, 21632981, 22613215, 26198647]; quinalphos [PMID 15064155]; quinolin-8-ol [PMID 26198647]; raloxifene hydrochloride [PMID 17654759, 17962382, 26603317, 27017931]; resorcinol [PMID 26198647]; ritonavir [PMID 26626330]; rotenone [PMID 30818834]; silicon dioxide [PMID 19073995, 22300531, 25351596, 25895662, 33720480]; simvastatin [PMID 19225232]; sodium arsenite [PMID 12760830, 22714537, 29301061]; sodium dodecyl sulfate [PMID 19878710]; sophoraflavanone B [PMID 17716812]; tamoxifen [PMID 8650195, 14975756, 19672399, 26778350, 30582956]; temozolomide [PMID 31758290]; tert-butyl hydroperoxide [PMID 12414654, 15336504, 23410634, 27509014]; tetradifon [PMID 26139245]; tetralin [PMID 15737489]; tibolone [PMID 16720731]; tolclofos-methyl [PMID 15064155]; topotecan [PMID 30818834].
LIF is affected by trichostatin A [PMID 15103026]; triclosan [PMID 30510588]; trifloxystrobin [PMID 30818834]; trifluridine [PMID 30818834]; triphenyl phosphate [PMID 26778350]; tris(2-butoxyethyl) phosphate [PMID 29024780]; troglitazone [PMID 7956951, 19140230]; urethane [PMID 28818685]; valproic acid [PMID 15103026, 23892311, 29154799]; valsartan [PMID 19225232]; vanadyl sulfate [PMID 16330358]; volatile organic compound [PMID 32699268].
LIF is in a complex with AHR.